2-oxohexanedioic acid (cpd15901) in ModelSEED biochemistry

formula C6H6O5, charge -2, mass 158.0

BiGG ohexa

Formed in:
- NAD + threo-isohomocitrate <=> NADH + CO2 + 2-oxohexanedioic acid (rxn10612)
- H+ [outside] + 2-oxohexanedioic acid [outside] <=> H+ [inside] + 2-oxohexanedioic acid [inside] (rxn13865)
Consumed in:
- H2O + Acetyl-CoA + 2-oxohexanedioic acid <=> CoA + H+ + (R)-(homo)2citrate (rxn10433)